D-galacturonate degradation IV

Organisms with evidence: Aspergillus nidulans, Aspergillus niger, Trichoderma reesei
Source: MetaCyc
The source copy stores no step order; order and directions below are inferred from shared metabolites.

Steps:
1. D-galactopyranuronate <=> aldehydo-D-galacturonate (RXN-14753; spontaneous)
2. aldehydo-D-galacturonate + NADPH + H+ => aldehydo-L-galactonate + NADP+ (EC 1.1.1.365; RXN-11151)
   enzyme: D-galacturonate reductase, gene not recorded
   enzyme: D-galacturonate reductase [Aspergillus niger], encoded by GAAA (A8DRH9)
   enzyme: D-galacturonate reductase [Trichoderma reesei], encoded by GAR1 (Q3ZFI7)
3. aldehydo-L-galactonate => 2-dehydro-3-deoxy-L-galactonate + H2O (EC 4.2.1.146; RXN-11380)
   enzyme: L-galactonate dehydratase [Trichoderma reesei], encoded by LGD1 (Q0QWS4); inhibited by EDTA
   enzyme: L-galactonate dehydratase, gene not recorded
   enzyme: L-galactonate dehydratase [Aspergillus niger], encoded by GAAB
4. 2-dehydro-3-deoxy-L-galactonate <=> L-glyceraldehyde + pyruvate (EC 4.1.2.54; RXN-11381)
   enzyme: 2-keto-3-deoxy-L-galactonate aldolase [Trichoderma reesei], encoded by LGA1 (A6Y9S5)
5. L-glyceraldehyde + NADPH + H+ => glycerol + NADP+ (EC 1.1.1.372; RXN-11382)
   enzyme: L-glyceraldehyde reductase [Trichoderma reesei], encoded by GLD1 (Q0GYU5)

Genes (6): GAAA, GAR1, LGD1, GAAB, LGA1, GLD1

Identifier: PWY-6491
Pathway class: D-Galacturonate Degradation
Part of: superpathway of microbial D-galacturonate and D-glucuronate degradation
Expected taxonomic range: Fungi
Key reactions: D-galacturonate reductase
References: PMID 18535148, 19616198, 2033381, 8905080, 16101307, 18768163, 19618506, 19159926, 17336350

Summary:
General Background

The uronic acid D-galacturonate is an aldose sugar containing a carboxyl group. It is the main monomeric constituent of pectin (see a pectin), a heteropolymer present the cell walls of dicotyledonous plants. In pectin the D-galacturonate monomers are in the α-pyranose form connected through a 1,4 linkage to form long chains. Homogalacturonan (see a homogalacturonan) is the simplest form of pectin. Other forms are rhamnogalacturonan-I, rhamnogalacturonan-II and xylogalacturonan (see a xylogalacturonan) (see pathways homogalacturonan degradation homogalacturonan biosynthesis xylogalacturonan biosynthesis). In natural pectin the majority of the carboxyl groups of D-galacturonate are methyl esters. Some plants also contain acetylated galacturonate residues. Non-esterified carboxyl groups may be linked through divalent cations such as Mg2+ or Ca2+, causing pectin to form a gel.

The complete biodegradation of pectin requires a variety of enzymes including hydrolases for polygalacturonan, rhamnogalacturonans and xylogalacturonan; lyases for pectin, pectate (see a pectate) and rhamnogalacturonan; and pectin methylesterases and acetyl esterases. Saprophytic and phytopathogenic fungi and bacteria can produce variety of extracellular and intracellular enzymes that degrade pectin and its homogalacturonan, rhamnogalacturonan and xylogalacturonan derivatives. In [PMID 19618506] and reviewed in [PMID 19159926, 8905080].

Pectin is used in the animal feed industry and in the food industry as a gelling agent. In ruminants, bacterial and fungal enzymes in the digestive tract aid its digestion. There is commercial interest in pectin-degrading enzymes to convert the pectin-rich by-products from citrus peel and sugar beet processing to higher value material. Pectinolytic enzymes such as esterases, hydrolases and lyases, are also used in other industries that require the processing of pectin. Reviewed in [PMID 19159926].

D-galacturonate is an important carbon source for microorganisms that catabolize plant material. Bacterial pathways for D-galacturonate degradation have been described. Escherichia coli uses the isomerase pathway (see D-galacturonate degradation I). Agrobacterium tumefaciens and Delftia acidovorans use an oxidative pathway (see D-galacturonate degradation II). A different pathway for D-galacturonate degradation has been described for eukaryotic filamentous fungi which appears to be evolutionarily conserved in the fungal subphylum Pezizomycotina which includes Aspergillus niger, Emericella nidulans (previously known as Aspergillus nidulans) and Trichoderma reesei. In [PMID 18768163] and reviewed in [PMID 19159926] (this pathway).

About This Pathway

In this fungal pathway the degradation of D-galacturonate occurs via L-compounds [PMID 18768163]. The first step is reductive. In Aspergillus niger a reversible reaction catalyzed by a reductase that can utilize NADH or NADPH converts D-galacturonate to aldehydo-L-galactonate. This reductase is the product of gene GAAA in Aspergillus niger, with an ortholog GAR2 in Trichoderma reesei. It is co-expressed in Aspergillus niger along with GAAB encoding a L-galactonate dehydratase, and GAAC and GAAD encoding the putative aldolase and L-glyceraldehyde reductase, respectively. These genes are evolutionarily conserved in pectin-degrading filamentous fungi [PMID 18768163]. However, a previously identified enzyme encoded by GAR1 in Trichoderma reesei that only uses NADPH may also participate this pathway [PMID 16101307]. It showed no nucleotide sequence similarity with GAAA [PMID 18768163].

The second step is a dehydration, followed by a reversible aldolase splitting of 2-dehydro-3-deoxy-L-galactonate to produce L-glyceraldehyde and pyruvate. pyruvate is utilized in many pathways. L-glyceraldehyde is reduced to glycerol, which can be catabolized as indicated in the pathway link [PMID 2033381]. In Trichoderma reesei the product of gene gld1 was shown to catalyze this reaction and was NADPH-specific making it a likely candidate for this pathway. Overall, it appears that the two physiologically unidirectional enzymes drive the pathway forward. Reviewed in [PMID 19159926].
